Curated chemical-gene interactions, Comparative Toxicogenomics Database (part 1 of 4)
Organism: Mus musculus

The compound results in increased expression of mRNA:
- Aatk, Abca1, Abca7, Abca8b, Abcb1a, Abcb1b, Abcb4, Abi3, Ablim1, Acaca, Acap3, Ackr2, Ada, Adam15, Adamdec1, Adamts4, Adamtsl2, Adcy4, Adcy5, Adcyap1r1, Add3, Adgra3, Adgrf1, Adgrf5, Adgrg3, Adgrl1, Adgrl2, Adgrl4, Adora3, Adrb3, Aen, Ahrr, Aifm3, Ak1, Akr1b8, Alox5, Amot, Anapc11, Anln, Anxa7, Ap4b1, Apcdd1, Arhgap40, Arhgef16, Arhgef3, Asf1b, Aspa, Aspg, Aspm, Ass1, Atosa, Atosb, Atp8b5, Aunip, Aurka, Avl9, Avpi1, B3gnt5, B4galt5, Bace2, Bank1, Bard1, Batf2, Bax, Bche, Bcl6b, Bean1, Bex2, Bfsp1, Bfsp2, Bhlhe40, Bin1, Birc5, Bloc1s6, Brinp1, Bst1, Btla, Btnl9, C1qtnf5, C1ra, C1s1, C3, C4b, Cables1, Calcr, Camk2g, Capn5, Ca2, Ca8, Card19, Carhsp1, Cav3, Ccdc122, Ccdc184, Ccdc68, Ccl8, Ccm2l, Ccn1, Ccn4, Ccna2, Ccnb1, Ccnb2, Ccnd1, Ccnd2, Ccnd3, Ccnf, Ccng1, Ccnl2, Ccno, Ccr7, Cd151, Cd164l2, Cd19, Cd200, Cd300lf, Cd34, Cd36, Cd38, Cd3d, Cd69, Cd74, Cd79b, Cd93, Cd99, Cdc20, Cdc25a, Cdca3, Cdca5, Cdca8, Cdh5, Cdk1, Cdkn1a, Cdkn2c, Cdkn3, Cdt1, Celf5, Cenpa, Cenpe, Cenpk, Cenpp, Cep164, Cep250, Cep295, Cep95, CES2, Ces2b, Ces2e, Ces2g, Cfap126, Cfp (PMID 26377693)
- Cgas, Cgref1, Chaf1a, Chaf1b, Chpf2, Chst3, Ciart, Cish, Ckap2, Ckap2l, Cks1b, Clca2, Cldn14, Clec2d, Clec4d, Clec4n, Clic1, Cltb, Cngb1, Col14a1, Col18a1, Col3a1, Col4a1, Col4a2, Commd3, Commd4, Coq10b, Cox6b2, Cp, Cpped1, Cr2, Crebrf, Crebzf, Creg1, Crem, Crisp3, Crlf2, Csf2ra, Csrnp1, Cst8, Ctla2a, Ctps2, Ctsd, Ctsh, Ctss, Cxcl10, Cxcl16, Cxcr2, Cxcr5, Ackr3, Cyp21a1, Cyp2b10, Cyp2b13, Cyp2d37-ps, Cyp2g1, Cyp3a44, Cyp7b1, Cyth2, D5Ertd605e, Dab2, Dach1, Dapl1, Dbp, Ddias, Ddit4l, Def6, Depdc1b, Dhcr24, Diaph3, Disp2, Dmtn, Dnaaf10, Dnajb11, Dnase1l2, Dnmt3a, Dok3, Dpagt1, Dpep2, Dtl, Dync1i1, Dysf, E2f3, E2f7, E2f8, Echdc2, Ecm1, Ect2, Edil3, Efemp2, Egfl7, Egr1, Ehd3, Ehd4, Eid1, Elovl1, Emcn, Emid1, Emp1, Endou, Entpd2, Entrep3, Epha2, Ephx1, Erf, Esam, Eva1a, Exo1, Exoc3l2, Exoc4, F13a1, Fabp12, Fabp5, Fabp5l2, Fam111a, Fam13a, Fam162b, Fam193b, Fam43a, Fbxl4, Fbxo5, Fchsd2, Fcmr, Fcrla, Fes, Fez2, Fgd5, Fgf9, Fgfr3, Fgl1, Fignl1, Filip1l, Fjx1, Fkbp14, Flcn, Flnb, Fmn2, Fmo3, Foxa3, Foxf1, Foxq1, Fxyd5, Gaa, Gadd45g, Gal3st2, Gap43, Gas5, Gas6, Gask1b, Gbp11, Gc (PMID 26377693)
- Gcc2, Gch1, Gda, Gdap10, Gdf15, Gdpd5, Gimap6, Gja4, Gldn, Gnai1, Gnat1, Golm1, Gpr146, Greb1, Grem2, Gria3, Grin2c, Gsdmd, Gsdme, Gtf2b, H1f2, H1f5, H2ac15, H2ac19, H2ac22, H2ac25, H2ac6, H2aj, H2az1, H2bc1, H2bc14, H2bc27, H2bc4, H2bc6, H2-DMb1, H2-Eb1, H2-Eb2, H2-Ob, H2-Q10, H3c15, Haspin, Higd2a, Hkdc1, Hlf, Hlx, Hmg20b, Hmga1, Hmgb2, Hmgn2, Hmgn2l6, Hnrnpdl, Homer3, Hpcal4, Hps4, Hsd17b6, Hsd3b7, Hsp90b1, Htr2a, Hunk, Id1, Id2, Ier5, Ifi27l2b, Igf2r, Igfbp2, Igflr1, Igl, Iglv1, Ihh, Il1b, Il1r2, Il7r, Incenp, Inf2, Inka2, Iqgap3, Irag2, Irf5, Itgb4, Jag2, Kank4, Kazn, Kbtbd6, Kcnb1, Kcng1, Kcnh1, Kcnq1, Kcp, Kctd14, Kif20a, Kif20b, Kif22, Kif23, Kifc1, Kit, Klf10, Klf4, Klhl5, Klk13, Klk1b8, Knstrn, Kntc1, Kpna2, Krt23, Krt80, Lama1, Lama3, Lama4, Layn, Lce3a, Lce3b, Lce3c, Lce3d, Lefty1, Lgals4, Lgi2, Lgr5, Lig4, Lime1, Lmna, Lmnb1, Loricrin, Loxl2, Lpar6, Lrp11, Lrrc75b, Lrrc8e, Lsm4, Lst1, Ltbp2, Ltc4s, Ltv1, Lxn, Ly6a, Ly6c1, Ly6g, Ly6k, Lyve1, Lyz1, Lztr1, Mad2l1, Maff, Mamdc2, Map1a, Map3k6, Map4k4, Mapk11, Marco, Mark4, Marveld2 (PMID 26377693)
- Mast1, Mat2a, Mboat2, Mcm2, Mcm3, Mcm4, Mcm5, Mcm6, Mcm7, Mcoln2, Mdk, Mdm2, Mefv, Meg3, Megf6, Melk, Mest, Mfge8, Mfng, Mgam, Mgmt, Mgp, Mki67, Mlkl, Mmp8, Mmrn2, Mpzl2, Ms4a4c, Ms4a7, Msln, Msr1, Mt1, Mthfd1l, Muc16, Mxd3, Myh9, Myl2, Myo1g, Nab2, Nat8, Ncapd2, Ncapd3, Ncapg2, Ncaph, Nckap5, Ncmap, Nde1, Ndrg1, Neat1, Nectin3, Nedd4, Nes, Neu2, Neurl3, Nexmif, Nfe2, Ngb, Nhlrc2, Nipal1, Nkd1, Nkiras1, Nos3, Nox1, Npr3, Npy1r, Nqo1, Nr1d1, Nr1d2, Nradd, Nrarp, Nrg4, Nrtn, Nsg1, Nsg2, Nsl1, Nt5e, Ntpcr, Nuf2, Nusap1, Olfml3, Olig1, Or4c15b, Osbpl3, Osgin1, P2rx5, P2rx7, P2ry10, P2ry13, P2ry2, Pacc1, Palmd, Pamr1, Parp6, Pask, Pbk, Pcbp3, Pcdh1, Pcdh17, Pcdhb10, Pcdhb17, Pcna, Pctp, Pcyt2, Pde6c, Pde9a, Pdzk1ip1, Pear1, Pecam1, Per2, Per3, Pglyrp1, Pgpep1, Pheta1, Pheta2, Phf19, Phkb, Phlda1, Phlda3, Piezo1, Piezo2, Pik3r3, Pimreg, Pira2, Pitpna, Pkig, Pkn3, Pla2g2d, Pla2g7, Plau, Plaur, Plcb1, Plcd1, Plcd4, Plcg1, Plec, Plekhg5, Plk1, Plk2, Plk3, Plscr3, Plxna2, Plxnb1, Pnpla6, Podxl, Pole, Polk, Postn, Pou2af1, Plpp1, Ppp1r14b (PMID 26377693)
- Ppp1r2, Ppp1r3d, Ppp2r2c, Ppp4r4, Prc1, Prg4, Prim1, Prkcq, Proca1, Procr, Proz, Prpf40b, Prss12, Prss23, Prss34, Prss8, Psma7, Psmd12, Psrc1, Ptgr1, Ptgs1, Ptk2b, Ptpdc1, Ptprg, Pttg1, Pwwp4b, Ifi209, Rab3c, Rab42, Rabep2, Racgap1, Rad51, Rad51ap1, Ralgapa2, Ramp3, Rap1gap, Rasd2, Rasgrp3, Rbp1, Rcsd1, Rdh5, Rdh9, Reep1, Reep2, Rell1, Retnlg, Rev1, Rflnb, Rgs12, Rgs9, Rhbg, Rhob, Rhoc, Riiad1, Rimkla, Ripk3, Ripply3, Rmnd5b, Rnaseh2b, Rnf215, Rnf39, Robo2, Ros1, Rps27l, Rrbp1, Rrm2, Rsrp1, Rtel1, Rtkn, Rtl8a, Rtl8b, Rtl8c, Rufy4, S100a14, S100a4, S100a8, S100a9, Saa1, Saa2, Saa3, Sac3d1, Sap25, Sapcd2, Scn3b, Scn7a, Sdcbp2, Sell, Sema3c, Sema7a, Septin8, Serp2, Serpina10, Serpina3f, Serpinb10, Serpinb1a, Serpinb3a, Serpine1, Sertad1, Sesn2, Setd7, Sftpd, Sgo1, Shcbp1, Sipa1l2, Ska1, Slc10a2, Slc12a4, Slc13a5, Slc16a11, Slc16a5, Slc17a4, Slc19a2, Slc20a1, Slc26a10, Slc26a11, Slc26a6, Slc29a4, Slc2a4rg-ps, Slc2a6, Slc2a9, Slc36a2, Slc38a9, Slc43a1, Slc4a1, Slc66a3, Smc2, Smc4, Sncg, Snhg11, Socs3, Sorcs2, Sord, Sox17, Sox18, Sox4, Sp5, Spag5, Sparc, Spata2l, Spc25, Spink1, Spon1, Srgn, Srrm4, Srsf5, St6galnac2, St8sia4, Stab2, Steap4, Stfa1 (PMID 26377693)
- Stfa2, Stfa2l1, Stmn1, Stmn2, Stx17, Stxbp1, Sulf2, Sun2, Susd4, Syn2, Syt1, Szt2, Tacc3, Taf6, Tagap, Tbc1d30, Tbxas1, Tcf19, Tdrp, Tef, Tex11, Tfpi, Tgfbr2, Thbd, Thsd1, Thyn1, Tiam1, Tie1, Tifa, Timeless, Tiparp, Tk1, Tm6sf1, Tmco4, Tmem144, Tmem178, Tmem184c, Tmem25, Tmem252, Tmem253, Tmem255a, Cdc50b, Tmem44, Tmem82, Tmem98, Tmod2, Tmod4, Tmprss4, Tmsb4x, Tmtc1, Tmtc2, Tnfaip8l1, Tnfrsf10b, Tnxb, Top2a, Topbp1, Tpx2, Traf3ip3, Trem2, Trerf1, Trib2, Trim11, Trim12a, Trim16, Trim34a, Trim59, Trip12, Trip13, Trp53inp1, Trpc6, Trpv4, Tspan17, Tspan4, Tspyl3, Tstd3, Ttc13, Ttf2, Tuba1b, Tubb2b, Tubb4b, Tubb6, Tusc2, Uaca, Ubald2, Ubb, Ube2c, Uchl1, Ugt1a10, Uhrf1, Unc5b, Ushbp1, Usp2, Vav3, Vegfc, Veph1, Vil1, Vim, Vopp1, Vwa8, Vwf, Wdr45b, Wee1, Wfdc1, Wfdc12, Wipf3, Xbp1, Xpnpep1, Zbtb8os, Zc3h7a, Zdhhc23, Zfp365, Zfp367, Zfp423, Zfp707, Zfp750, Zfyve27, Zmat3, Zfp512b, Zscan21 (PMID 26377693)
- Cyp1a1, Cyp1a2, Cyp1b1 (PMID 12117779)
- Hmox1 (PMID 26656082)

The compound results in decreased expression of mRNA:
- Aass, Abcc5, Abcg2, Abcg4, Abhd14b, Ackr4, Acot1, Adamts14, Adamts15, Adgre4, Adgrv1, Adh4, Adig, Adipoq, Adm, Agpat2, Ahcy, Ahcyl2, Ahnak, Akap7, Alas1, Alas2, Aldh1a1, Alkbh7, Angptl4, Ankrd29, Ankrd44, Ankrd63, Aox1, Apln, Aplnr, Arhgap17, Arhgap20, Arhgap22, Arhgap23, Arhgef15, Arrdc4, Arsj, Asb2, Ascc3, Asgr1, Asgr2, Asl, Atad2b, Atoh8, Atp2a2, Bhmt, Bmal1, Bmp6, Bmpr2, Brwd1, C2cd3, Ca14, Ca3, Casz1, Ccdc30, Ccl4, Ccl5, Ccnjl, Cd1d1, Cd1d2, Cd209d, Cd226, Cd300e, Cdc40, Cdh22, Cdkn1c, Cdkn2a, Celsr1, Cfd, Chd2, Chd6, Chka, Chst1, Chst7, Cidec, Clec14a, Clec1b, Clec4g, Clock, Cmya5, Cnfn, Coa8, Cobl, Col4a4, Cox7a1, Cpm, Csad, Csf1, Cth, Cxcl1, Cxcl5, Cxcr6, Cyp26b1, Cyp2c54, Cyp2d11, Cyp3a25, Cyp4a12a, Cyp4b1, Cytl1, D2Ertd295e, D9Wsu90e, Dcaf12l2, Dcn, Dio1, Dnah8, Dtx4, Dvl3, Ednrb, Efna1, Efnb1, Egfr, Ehbp1, Ehf, Eno3, Epb41, Epn2, Esm1, Ethe1, Fabp3, Fabp4, Fam110d, Fam133b, Fancb, Fgf1, Fgfr1op2, Fhl2, Fhod3, Fibin, Fign, Flrt3, Flvcr2, Fmo1, Fmr1, Foxa1, Frg1, Fzd4, Gabrp, Galnt15, Gata2, Gata3, Gata6, Gdpd2, Gfra4, Glb1l2, Gldc, Glo1, Gna14, Golga7b, Gp9 (PMID 26377693)
- Gpd1, Gpihbp1, Gpr162, Ackr5, Gprin3, Grk3, Grp, Gsta3, Gtf2e1, Gzma, H4c11, H4c12, H4c14, H4c16, H4c3, H4c4, Hamp, Hap1, Hexim2, Hey1, Hilpda, Hmbox1, Hnf4aos, Hoxb3, Hoxb5, Hsd3b5, Hspa1a, Htatsf1, Hycc2, Ifi208, Ifi44, Ifi47, Igfbp3, Igfbp4, Igfbp6, Ikzf4, Il18r1, Il1rl1, Il2rb, Immp2l, Inpp5j, Irf2bp2, Irf7, Itga6, Ivns1abp, Jak3, Kcnq1ot1, Kctd8, Kdm5b, Khdrbs1, Kif17, Kif26b, Kitl, Klf13, Klra15, Klra16, Klra22, Klra4, Klra7, Klrb1a, Klrb1c, Krtap1-5, Krtap19-4, Krtap20-2, Ldhb, Ldlrad3, Leap2, Leo1, Lipn, Lmntd1, Lonrf3, Lrig3, Lrtm1, Lss, Magt1, Mapk10, Matn4, Mdm4, Meox1, Mettl18, Mfap2, Mfsd2a, Mical2, Mmd2, Mmp23, Mospd2, Moxd1, Mpl, Mthfd1, Mthfr, Mucl1, Mup2, Mup20, Mup5, Mup6, Mup9, Mup-ps21, Mybphl, Myl1, Myl7, Myoz2, Nat8b-ps, Nbeal1, Ncbp2, Ncr1, mt-Nd4l, mt-Nd5, mt-Nd6, Nectin1, Nfil3, Nme5, Nnat, Noc3l, Nos1ap, Nrdc, Nrgn, Numb, Nxph3, Oasl1, Otc, Palld, Pank3, Pax2, Pbx1, Pcdhac2, Pcp4l1, Pde2a, Pdgfrl, Pdk4, Pgam2, Pianp, Pif1, Pigr, Pim1, Plcb4, Plin1, Plin4, Plin5, Plvap, Popdc1, Popdc2, Pou2f1, Ppard, Ppm1l, Ppp1r3b, Ppp1r3c, Prf1, Prl2c1, Prl2c5, Ptpn5 (PMID 26377693)
- Ptpn9, Ptprb, Pxt1, Pygb, R3hdm2, Rasa4, Rasl11a, Rbfox3, Retn, Rgs18, Rin2, Rmrp, Rn18s, Rnd1, Rnf144a, Rs5-8s1, Rtp3, S1pr1, S1pr5, Scx, Sema3g, Sema6a, Septin3, Serpina3h, Serpinf1, Sfi1, Sft2d2, Sgms1, Sh3d19, Siglech, Six1, Skint3, Slc10a6, Slc16a10, Slc16a9, Slc24a3, Slc25a45, Slc45a3, Slc45a4, Slc5a12, Slc6a2, Slc7a3, Sln, Sobp, Sox11, Spon2, Spp1, Sppl3, Sqle, Stab1, Steap1, Stk4, Ston1, Sucnr1, Sult1a1, Syce1, Syne2, Syt15, Tanc1, Tat, Tatdn2, Tcf12, Tcstv6a, Tecpr1, Tent5c, Tfcp2l1, Tff1, Tgtp2, Thbs1, Thbs3, Thpo, Thra, Thrsp, Tjp3, Tle1, Tle3, Tll1, Tm7sf3, Tmeff2, Tmem171, Tmem221, Tmem245, Tmem40, Tnfrsf9, Tnni3, Tns1, Tox3, Tpk1, Treml1, Trp53inp2, Tsc22d3, Tshb, Tspan18, Ttc7, Ttll7, Ttn, Tubb2a, Tubb2a-ps2, Tyro3, Ubxn10, Ucp1, Upb1, Utrn, Vamp5, Vapb, Vmn1r214, Vsig10, Wnt10b, Xpnpep2, Zbtb20, Zfp33b, Zfp352 (PMID 26377693)

The compound affects the expression of mRNA:
- Anp32a, Cx3cl1, Cx3cr1, Dancr, Ddah1, Fndc1, Tsc22d1, Zmynd15 (PMID 26377693)

The compound results in increased expression of protein:
- Ahr, Bad, Bax, Bcl2l11, Esr1, Pmaip1 (PMID 21392559)
- Cyp1a1 (PMID 26377693)

The compound results in increased activity of protein:
- Ahr (PMID 12371477)

The compound results in increased mutagenesis of gene:
- Kras (PMID 8571376)

Interactions in context:
- [Benzo(a)pyrene co-treated with benz(a)anthracene co-treated with the compound co-treated with chrysene] results in increased expression of AAAS mRNA (PMID 27858113)
- [Benzo(a)pyrene co-treated with benz(a)anthracene co-treated with the compound co-treated with chrysene] results in decreased expression of ABCC5 mRNA (PMID 27858113)
- [Benzo(a)pyrene co-treated with benz(a)anthracene co-treated with the compound co-treated with chrysene] results in decreased expression of ABI3BP mRNA (PMID 27858113)
- [Benzo(a)pyrene co-treated with benz(a)anthracene co-treated with the compound co-treated with chrysene] results in increased expression of ABLIM1 mRNA (PMID 27858113)
- [Benzo(a)pyrene co-treated with benz(a)anthracene co-treated with the compound co-treated with chrysene] results in decreased expression of ABRAXAS2 mRNA (PMID 27858113)
- [Benzo(a)pyrene co-treated with benz(a)anthracene co-treated with the compound co-treated with chrysene] results in decreased expression of ACIN1 mRNA (PMID 27858113)
- [Benzo(a)pyrene co-treated with benz(a)anthracene co-treated with the compound co-treated with chrysene] results in decreased expression of ACOT1 mRNA (PMID 27858113)
- [Benzo(a)pyrene co-treated with benz(a)anthracene co-treated with the compound co-treated with chrysene] results in decreased expression of ACOXL mRNA (PMID 27858113)
- [Benzo(a)pyrene co-treated with benz(a)anthracene co-treated with the compound co-treated with chrysene] results in decreased expression of ADAMTS14 mRNA (PMID 27858113)
- [Benzo(a)pyrene co-treated with benz(a)anthracene co-treated with the compound co-treated with chrysene] results in increased expression of ADD3 mRNA (PMID 27858113)
- [Benzo(a)pyrene co-treated with benz(a)anthracene co-treated with the compound co-treated with chrysene] results in increased expression of ADGRL4 mRNA (PMID 27858113)
- [Benzo(a)pyrene co-treated with benz(a)anthracene co-treated with the compound co-treated with chrysene] results in decreased expression of ADM mRNA (PMID 27858113)
- [Benzo(a)pyrene co-treated with benz(a)anthracene co-treated with the compound co-treated with chrysene] results in increased expression of AEN mRNA (PMID 27858113)
- [Benzo(a)pyrene co-treated with benz(a)anthracene co-treated with the compound co-treated with chrysene] results in decreased expression of AGBL2 mRNA (PMID 27858113)
- [Benzo(a)pyrene co-treated with benz(a)anthracene co-treated with the compound co-treated with chrysene] results in decreased expression of AGO2 mRNA (PMID 27858113)
- [Benzo(a)pyrene co-treated with benz(a)anthracene co-treated with the compound co-treated with chrysene] results in decreased expression of AHCYL2 mRNA (PMID 27858113)
- [Benzo(a)pyrene co-treated with benz(a)anthracene co-treated with the compound co-treated with chrysene] results in decreased expression of AHNAK mRNA (PMID 27858113)
- AHR affects the susceptibility to the compound (PMID 12117779)
- [Benzo(a)pyrene co-treated with benz(a)anthracene co-treated with the compound co-treated with chrysene] results in increased expression of AHRR mRNA (PMID 27858113)
- [Benzo(a)pyrene co-treated with benz(a)anthracene co-treated with the compound co-treated with chrysene] results in decreased expression of AIF1 mRNA (PMID 27858113)
- [Benzo(a)pyrene co-treated with benz(a)anthracene co-treated with the compound co-treated with chrysene] results in decreased expression of AKAP7 mRNA (PMID 27858113)
- [Benzo(a)pyrene co-treated with benz(a)anthracene co-treated with the compound co-treated with chrysene] results in decreased expression of ANGPTL4 mRNA (PMID 27858113)
- [Benzo(a)pyrene co-treated with benz(a)anthracene co-treated with the compound co-treated with chrysene] results in decreased expression of ANK3 mRNA (PMID 27858113)
- [Benzo(a)pyrene co-treated with benz(a)anthracene co-treated with the compound co-treated with chrysene] results in decreased expression of ANKRD12 mRNA (PMID 27858113)
- [Benzo(a)pyrene co-treated with benz(a)anthracene co-treated with the compound co-treated with chrysene] results in decreased expression of ANPEP mRNA (PMID 27858113)
- [Benzo(a)pyrene co-treated with benz(a)anthracene co-treated with the compound co-treated with chrysene] results in increased expression of APOL11B mRNA (PMID 27858113)
- [Benzo(a)pyrene co-treated with benz(a)anthracene co-treated with the compound co-treated with chrysene] results in decreased expression of APOL9A mRNA (PMID 27858113)
- [Benzo(a)pyrene co-treated with benz(a)anthracene co-treated with the compound co-treated with chrysene] results in decreased expression of APOL9B mRNA (PMID 27858113)
- [Benzo(a)pyrene co-treated with benz(a)anthracene co-treated with the compound co-treated with chrysene] results in decreased expression of AREG mRNA (PMID 27858113)
- [Benzo(a)pyrene co-treated with benz(a)anthracene co-treated with the compound co-treated with chrysene] results in decreased expression of ARGLU1 mRNA (PMID 27858113)
- [Benzo(a)pyrene co-treated with benz(a)anthracene co-treated with the compound co-treated with chrysene] results in decreased expression of ARHGEF38 mRNA (PMID 27858113)
- [Benzo(a)pyrene co-treated with benz(a)anthracene co-treated with the compound co-treated with chrysene] results in increased expression of ARHGEF40 mRNA (PMID 27858113)
- [Benzo(a)pyrene co-treated with benz(a)anthracene co-treated with the compound co-treated with chrysene] results in decreased expression of ARMC6 mRNA (PMID 27858113)
- [Benzo(a)pyrene co-treated with benz(a)anthracene co-treated with the compound co-treated with chrysene] results in decreased expression of ARRDC4 mRNA (PMID 27858113)
- [Benzo(a)pyrene co-treated with benz(a)anthracene co-treated with the compound co-treated with chrysene] results in increased expression of ARXES2 mRNA (PMID 27858113)
- [Benzo(a)pyrene co-treated with benz(a)anthracene co-treated with the compound co-treated with chrysene] results in decreased expression of ASGR2 mRNA (PMID 27858113)
- [Benzo(a)pyrene co-treated with benz(a)anthracene co-treated with the compound co-treated with chrysene] results in decreased expression of ASPH mRNA (PMID 27858113)
- [Benzo(a)pyrene co-treated with benz(a)anthracene co-treated with the compound co-treated with chrysene] results in decreased expression of ATP13A3 mRNA (PMID 27858113)
- [Benzo(a)pyrene co-treated with benz(a)anthracene co-treated with the compound co-treated with chrysene] results in decreased expression of ATP2A2 mRNA (PMID 27858113)
- [Benzo(a)pyrene co-treated with benz(a)anthracene co-treated with the compound co-treated with chrysene] results in decreased expression of B4GALT1 mRNA (PMID 27858113)
- [Benzo(a)pyrene co-treated with benz(a)anthracene co-treated with the compound co-treated with chrysene] results in decreased expression of BATF mRNA (PMID 27858113)
- [Benzo(a)pyrene co-treated with benz(a)anthracene co-treated with the compound co-treated with chrysene] results in increased expression of BAX mRNA (PMID 27858113)
- [Benzo(a)pyrene co-treated with benz(a)anthracene co-treated with the compound co-treated with chrysene] results in decreased expression of BCL3 mRNA (PMID 27858113)
- [Benzo(a)pyrene co-treated with benz(a)anthracene co-treated with the compound co-treated with chrysene] results in increased expression of BCL6B mRNA (PMID 27858113)
- [Benzo(a)pyrene co-treated with benz(a)anthracene co-treated with the compound co-treated with chrysene] results in decreased expression of BCL7B mRNA (PMID 27858113)
- [Benzo(a)pyrene co-treated with benz(a)anthracene co-treated with the compound co-treated with chrysene] results in increased expression of BHLHE40 mRNA (PMID 27858113)
- [Benzo(a)pyrene co-treated with benz(a)anthracene co-treated with the compound co-treated with chrysene] results in increased expression of BIRC5 mRNA (PMID 27858113)
- [Benzo(a)pyrene co-treated with benz(a)anthracene co-treated with the compound co-treated with chrysene] results in increased expression of BLOC1S2 mRNA (PMID 27858113)
- [Benzo(a)pyrene co-treated with benz(a)anthracene co-treated with the compound co-treated with chrysene] results in decreased expression of BMAL1 mRNA (PMID 27858113)
- [Benzo(a)pyrene co-treated with benz(a)anthracene co-treated with the compound co-treated with chrysene] results in decreased expression of BMPR2 mRNA (PMID 27858113)
- [Benzo(a)pyrene co-treated with benz(a)anthracene co-treated with the compound co-treated with chrysene] results in increased expression of BSCL2 mRNA (PMID 27858113)
- [Benzo(a)pyrene co-treated with benz(a)anthracene co-treated with the compound co-treated with chrysene] results in increased expression of BTLA mRNA (PMID 27858113)
- [Benzo(a)pyrene co-treated with benz(a)anthracene co-treated with the compound co-treated with chrysene] results in decreased expression of C2CD3 mRNA (PMID 27858113)
- [Benzo(a)pyrene co-treated with benz(a)anthracene co-treated with the compound co-treated with chrysene] results in decreased expression of C5AR2 mRNA (PMID 27858113)
- [Benzo(a)pyrene co-treated with benz(a)anthracene co-treated with the compound co-treated with chrysene] results in decreased expression of C7 mRNA (PMID 27858113)
- [Benzo(a)pyrene co-treated with benz(a)anthracene co-treated with the compound co-treated with chrysene] results in decreased expression of CABP5 mRNA (PMID 27858113)
- [Benzo(a)pyrene co-treated with benz(a)anthracene co-treated with the compound co-treated with chrysene] results in decreased expression of CAR14 mRNA (PMID 27858113)
- [Benzo(a)pyrene co-treated with benz(a)anthracene co-treated with the compound co-treated with chrysene] results in decreased expression of CAV1 mRNA (PMID 27858113)
- [Benzo(a)pyrene co-treated with benz(a)anthracene co-treated with the compound co-treated with chrysene] results in decreased expression of CBFA2T3 mRNA (PMID 27858113)
- [Benzo(a)pyrene co-treated with benz(a)anthracene co-treated with the compound co-treated with chrysene] results in increased expression of CCBE1 mRNA (PMID 27858113)
- [Benzo(a)pyrene co-treated with benz(a)anthracene co-treated with the compound co-treated with chrysene] results in increased expression of CCDC184 mRNA (PMID 27858113)
- [Benzo(a)pyrene co-treated with benz(a)anthracene co-treated with the compound co-treated with chrysene] results in decreased expression of CCL4 mRNA (PMID 27858113)
- [Benzo(a)pyrene co-treated with benz(a)anthracene co-treated with the compound co-treated with chrysene] results in decreased expression of CCL5 mRNA (PMID 27858113)
- [Benzo(a)pyrene co-treated with benz(a)anthracene co-treated with the compound co-treated with chrysene] results in increased expression of CCL6 mRNA (PMID 27858113)
- [Benzo(a)pyrene co-treated with benz(a)anthracene co-treated with the compound co-treated with chrysene] results in increased expression of CCM2L mRNA (PMID 27858113)
- [Benzo(a)pyrene co-treated with benz(a)anthracene co-treated with the compound co-treated with chrysene] results in increased expression of CCND1 mRNA (PMID 27858113)
- [Benzo(a)pyrene co-treated with benz(a)anthracene co-treated with the compound co-treated with chrysene] results in increased expression of CCND2 mRNA (PMID 27858113)
- [Benzo(a)pyrene co-treated with benz(a)anthracene co-treated with the compound co-treated with chrysene] results in increased expression of CCNG1 mRNA (PMID 27858113)
- [Benzo(a)pyrene co-treated with benz(a)anthracene co-treated with the compound co-treated with chrysene] results in decreased expression of CCNJL mRNA (PMID 27858113)
- [Benzo(a)pyrene co-treated with benz(a)anthracene co-treated with the compound co-treated with chrysene] results in decreased expression of CCNL1 mRNA (PMID 27858113)
- [Benzo(a)pyrene co-treated with benz(a)anthracene co-treated with the compound co-treated with chrysene] results in increased expression of CCR7 mRNA (PMID 27858113)
- [Benzo(a)pyrene co-treated with benz(a)anthracene co-treated with the compound co-treated with chrysene] results in increased expression of CD151 mRNA (PMID 27858113)
- [Benzo(a)pyrene co-treated with benz(a)anthracene co-treated with the compound co-treated with chrysene] results in increased expression of CD200 mRNA (PMID 27858113)
- [Benzo(a)pyrene co-treated with benz(a)anthracene co-treated with the compound co-treated with chrysene] results in increased expression of CD209C mRNA (PMID 27858113)
- [Benzo(a)pyrene co-treated with benz(a)anthracene co-treated with the compound co-treated with chrysene] results in increased expression of CD34 mRNA (PMID 27858113)
- [Benzo(a)pyrene co-treated with benz(a)anthracene co-treated with the compound co-treated with chrysene] results in increased expression of CD37 mRNA (PMID 27858113)
- [Benzo(a)pyrene co-treated with benz(a)anthracene co-treated with the compound co-treated with chrysene] results in increased expression of CD48 mRNA (PMID 27858113)
- [Benzo(a)pyrene co-treated with benz(a)anthracene co-treated with the compound co-treated with chrysene] results in increased expression of CD69 mRNA (PMID 27858113)
- [Benzo(a)pyrene co-treated with benz(a)anthracene co-treated with the compound co-treated with chrysene] results in increased expression of CD79B mRNA (PMID 27858113)
- [Benzo(a)pyrene co-treated with benz(a)anthracene co-treated with the compound co-treated with chrysene] results in decreased expression of CD99 mRNA (PMID 27858113)
- [Benzo(a)pyrene co-treated with benz(a)anthracene co-treated with the compound co-treated with chrysene] results in decreased expression of CDH16 mRNA (PMID 27858113)
- [Benzo(a)pyrene co-treated with benz(a)anthracene co-treated with the compound co-treated with chrysene] results in decreased expression of CDHR4 mRNA (PMID 27858113)
- [Benzo(a)pyrene co-treated with benz(a)anthracene co-treated with the compound co-treated with chrysene] results in increased expression of CDKN1A mRNA (PMID 27858113)
- [Benzo(a)pyrene co-treated with benz(a)anthracene co-treated with the compound co-treated with chrysene] results in increased expression of CELF5 mRNA (PMID 27858113)
- [Benzo(a)pyrene co-treated with benz(a)anthracene co-treated with the compound co-treated with chrysene] results in decreased expression of CEP162 mRNA (PMID 27858113)
- [Benzo(a)pyrene co-treated with benz(a)anthracene co-treated with the compound co-treated with chrysene] results in increased expression of CES2B mRNA (PMID 27858113)
- [Benzo(a)pyrene co-treated with benz(a)anthracene co-treated with the compound co-treated with chrysene] results in increased expression of CES2C mRNA (PMID 27858113)
- [Benzo(a)pyrene co-treated with benz(a)anthracene co-treated with the compound co-treated with chrysene] results in increased expression of CES2E mRNA (PMID 27858113)
- [Benzo(a)pyrene co-treated with benz(a)anthracene co-treated with the compound co-treated with chrysene] results in decreased expression of CFB mRNA (PMID 27858113)
- [Benzo(a)pyrene co-treated with benz(a)anthracene co-treated with the compound co-treated with chrysene] results in decreased expression of CHD2 mRNA (PMID 27858113)
- [Benzo(a)pyrene co-treated with benz(a)anthracene co-treated with the compound co-treated with chrysene] results in increased expression of CHIA mRNA (PMID 27858113)
- [Benzo(a)pyrene co-treated with benz(a)anthracene co-treated with the compound co-treated with chrysene] results in decreased expression of CHST1 mRNA (PMID 27858113)
- [Benzo(a)pyrene co-treated with benz(a)anthracene co-treated with the compound co-treated with chrysene] results in increased expression of CIRBP mRNA (PMID 27858113)
- [Benzo(a)pyrene co-treated with benz(a)anthracene co-treated with the compound co-treated with chrysene] results in decreased expression of CITED2 mRNA (PMID 27858113)
- [Benzo(a)pyrene co-treated with benz(a)anthracene co-treated with the compound co-treated with chrysene] results in increased expression of CKAP2 mRNA (PMID 27858113)
- [Benzo(a)pyrene co-treated with benz(a)anthracene co-treated with the compound co-treated with chrysene] results in increased expression of CLEC1A mRNA (PMID 27858113)
- [Benzo(a)pyrene co-treated with benz(a)anthracene co-treated with the compound co-treated with chrysene] results in increased expression of CLEC4A1 mRNA (PMID 27858113)
- [Benzo(a)pyrene co-treated with benz(a)anthracene co-treated with the compound co-treated with chrysene] results in decreased expression of CLEC4G mRNA (PMID 27858113)
- [Benzo(a)pyrene co-treated with benz(a)anthracene co-treated with the compound co-treated with chrysene] results in increased expression of CLSTN2 mRNA (PMID 27858113)
- [Benzo(a)pyrene co-treated with benz(a)anthracene co-treated with the compound co-treated with chrysene] results in decreased expression of CMPK2 mRNA (PMID 27858113)
- [Benzo(a)pyrene co-treated with benz(a)anthracene co-treated with the compound co-treated with chrysene] results in decreased expression of COBL mRNA (PMID 27858113)
- [Benzo(a)pyrene co-treated with benz(a)anthracene co-treated with the compound co-treated with chrysene] results in decreased expression of COL1A1 mRNA (PMID 27858113)
- [Benzo(a)pyrene co-treated with benz(a)anthracene co-treated with the compound co-treated with chrysene] results in decreased expression of COL1A2 mRNA (PMID 27858113)
- [Benzo(a)pyrene co-treated with benz(a)anthracene co-treated with the compound co-treated with chrysene] results in increased expression of COL20A1 mRNA (PMID 27858113)

Compound: benzo(b)fluoranthene (MeSH C006703)
